Cacace2020 - Logical model of the regulatory network controlling T cell commitment (BioModels MODEL2002170001)

Boolean approaches and extensions thereof are becoming increasingly popular to model signaling and regulatory networks, including those controlling cell differentiation, pattern formation and embryonic development. Here, we describe a logical modeling framework relying on three steps: the delineation of a regulatory graph, the specification of multilevel components, and the encoding of Boolean rules specifying the behavior of model components depending on the levels or activities of their regulators. Referring to a non-deterministic, asynchronous updating scheme, we present several complementary methods and tools enabling the computation of stable activity patterns, the verification of the reachability of such patterns, as well as the generation of mean temporal evolution curves and the computation of the probabilities to reach distinct activity patterns. We apply this logical framework to the regulatory network controlling T lymphocyte specification. This process involves cross-regulations between specific T cell regulatory factors and factors driving alternative differentiation pathways, which remain accessible during the early steps of thymocyte development. Many transcription factors needed for T cell specification are required in other hematopoietic differentiation pathways and are combined in a fine-tuned, time-dependent fashion to achieve T cell commitment. Using the software GINsim, we integrated current knowledge into a dynamical model, which recapitulates the main developmental steps from early progenitors entering the thymus up to T cell commitment, as well as the impact of various documented environmental and genetic perturbations. Our model analysis further enabled the identification of several knowledge gaps. The model, software and whole analysis workflow are provided in computer-readable and executable form to ensure reproducibility and ease extensions.
Publication: Logical modeling of cell fate specification-Application to T cell commitment. | Cacace E, Collombet S, Thieffry D | Current topics in developmental biology , 1/ 2020 , Volume 139 , pages: 205-238 , PubMed ID: 32450961 | European Molecular Biology Laboratory, Genome Biology Unit, Heidelberg, Germany. | Boolean approaches and extensions thereof are becoming increasingly popular to model signaling and regulatory networks, including those controlling cell differentiation, pattern formation and embryonic development. Here, we describe a logical modeling framework relying on three steps: the delineation of a regulatory graph, the specification of multilevel components, and the encoding of Boolean rules specifying the behavior of model components depending on the levels or activities of their regulators. Referring to a non-deterministic, asynchronous updating scheme, we present several complementary methods and tools enabling the computation of stable activity patterns, the verification of the reachability of such patterns, as well as the generation of mean temporal evolution curves and the computation of the probabilities to reach distinct activity patterns. We apply this logical framework to the regulatory network controlling T lymphocyte specification. This process involves cross-regulations between specific T cell regulatory factors and factors driving alternative differentiation pathways, which remain accessible during the early steps of thymocyte development. Many transcription factors needed for T cell specification are required in other hematopoietic differentiation pathways and are combined in a fine-tuned, time-dependent fashion to achieve T cell commitment. Using the software GINsim, we integrated current knowledge into a dynamical model, which recapitulates the main developmental steps from early progenitors entering the thymus up to T cell commitment, as well as the impact of various documented environmental and genetic perturbations. Our model analysis further enabled the identification of several knowledge gaps. The model, software and whole analysis workflow are provided in computer-readable and executable form to ensure reproducibility and ease extensions.

Format: SBML (L3V1)

Annotations: isRelatedTo; hasProperty; Mathematical Modelling Ontology Logical model